Pathway: carnitine metabolism
Organism: Citrobacter koseri (strain ATCC BAA-895 / CDC 4225-83 / SGSC4696)

Class: Amine and polyamine metabolism

Member: Crotonobetainyl-CoA reductase, gene caiA (CKO_03344), UniProt A8ALR4, EC 1.3.8.13
  4-(trimethylamino)butanoyl-CoA + oxidized [electron-transfer flavoprotein] + H(+) = crotonobetainyl-CoA + reduced [electron-transfer flavoprotein] [RHEA:51584]
  Cofactors: FAD
  Location: Cytoplasm
  Evidence for the pathway: by sequence model
Member: Crotonobetaine/carnitine--CoA ligase, gene caiC (CKO_03346), UniProt A8ALR6, EC 6.2.1.48
  4-(trimethylamino)butanoate + ATP + CoA = 4-(trimethylamino)butanoyl-CoA + AMP + diphosphate [RHEA:55960]
  crotonobetaine + ATP + CoA = crotonobetainyl-CoA + AMP + diphosphate [RHEA:30079]
  (R)-carnitine + ATP + CoA = (R)-carnitinyl-CoA + AMP + diphosphate [RHEA:28514]
  Evidence for the pathway: by sequence model
Member: Carnitinyl-CoA dehydratase, gene caiD (CKO_03347), UniProt A8ALR7, EC 4.2.1.149
  (R)-carnitinyl-CoA = crotonobetainyl-CoA + H2O [RHEA:28338]
  Evidence for the pathway: by sequence model
Member: Carnitine operon protein CaiE, gene caiE (CKO_03348), UniProt A8ALR8
  Function: Overproduction of CaiE stimulates the activity of CaiB and CaiD.
  Evidence for the pathway: by sequence model
Member: L-carnitine/gamma-butyrobetaine antiporter, gene caiT (CKO_03343), UniProt A8ALR3
  4-(trimethylamino)butanoate(in) + (R)-carnitine(out) = 4-(trimethylamino)butanoate(out) + (R)-carnitine(in) [RHEA:29427]
  Location: Cell inner membrane; Multi-pass membrane protein
  Evidence for the pathway: by sequence model
